Nephrotoxcicity adverse outcome pathway
Organism: Homo sapiens. WikiPathways WP5229.
Classified as: disease pathway; kidney tubule cell; chronic kidney disease; acute kidney tubular necrosis

Adverse outcome pathway showing the events of nephrotoxicity leading to tubular cell injury and death.

Interactions:
- (SLC22A2, SLC31A1) leads to KE1968: Increase, mitochondrial dysfunction
- (SLC22A2, SLC31A1) leads to KE1815: Activation of ER stress
- (SLC22A2, SLC31A1) leads to KE1848: Toll Like Receptor (TLR) dysregulation
- (SLC22A2, SLC31A1) leads to KE1194: Increase, DNA damage
- (SLC22A2, SLC31A1) leads to KE1262: Apoptosis
- KE1968: Increase, mitochondrial dysfunction -- [Electron transport chain: OXPHOS system in mitochondria]
- KE1968: Increase, mitochondrial dysfunction leads to KE1262: Apoptosis
- KE1968: Increase, mitochondrial dysfunction <-> KE1115: Increased, Reactive oygen species
- KE1262: Apoptosis -- [Apoptosis modulation and signaling]
- KE1262: Apoptosis leads to KE55: Cell injury/death
- KE55: Cell injury/death -- [Apoptosis modulation and signaling]
- KE55: Cell injury/death -- [RIPK1-mediated regulated necrosis]
- KE55: Cell injury/death -- [Autophagy]
- KE55: Cell injury/death -- [Ferroptosis]
- KE55: Cell injury/death leads to KE814: Occurence, kidney toxicity
- KE1115: Increased, Reactive oygen species leads to KE1496: Increased, secretion of proinflammatory mediators
- KE1115: Increased, Reactive oygen species -- [Oxidative damage response]
- KE1115: Increased, Reactive oygen species -- [Oxidative stress response]
- KE1496: Increased, secretion of proinflammatory mediators -- [Overview of proinflammatory and profibrotic mediators]
- KE1496: Increased, secretion of proinflammatory mediators leads to KE1633: Increase in inflammation
- KE1633: Increase in inflammation -- [Cytokines and inflammatory response]
- KE1633: Increase in inflammation -- [Inflammatory response pathway]
- KE1633: Increase in inflammation leads to KE55: Cell injury/death
- KE1815: Activation of ER stress -- [Unfolded protein response]
- [Unfolded protein response] leads to KE1262: Apoptosis
- KE1848: Toll Like Receptor (TLR) dysregulation -- [Toll-like receptor signaling pathway]
- KE1848: Toll Like Receptor (TLR) dysregulation -- [TLR4 signaling and tolerance]
- KE1848: Toll Like Receptor (TLR) dysregulation leads to KE1496: Increased, secretion of proinflammatory mediators
- KE1194: Increase, DNA damage -- [DNA repair pathways, full network]
- KE1194: Increase, DNA damage -- [DNA damage response]
- KE1194: Increase, DNA damage leads to KE1923: Altered gene expression, P53 dependent apoptosis pathway
- KE1923: Altered gene expression, P53 dependent apoptosis pathway -- [p53 transcriptional gene network]
- KE1923: Altered gene expression, P53 dependent apoptosis pathway leads to KE1115: Increased, Reactive oygen species

Genes and proteins (2): SLC22A2, SLC31A1

Linked pathways: Inflammatory response pathway; DNA damage response; p53 transcriptional gene network; Cytokines and inflammatory response; Ferroptosis; Autophagy; RIPK1-mediated regulated necrosis; Apoptosis modulation and signaling; TLR4 signaling and tolerance; Oxidative stress response; Overview of proinflammatory and profibrotic mediators; DNA repair pathways, full network; Electron transport chain: OXPHOS system in mitochondria; Toll-like receptor signaling pathway; Unfolded protein response; Oxidative damage response
References:
- Manohar S et al. (2018) Cisplatin nephrotoxicity: a review of the literature. J Nephrol. PMID 28382507
- Perazella MA et al. (2022) Drug-Induced Acute Kidney Injury. Clin J Am Soc Nephrol. PMID 35273009